EC 2.1.1.203: tRNA (cytosine(34)-C(5))-methyltransferase

Class: Transferases (EC 2.-.-.-) > Transferring one-carbon groups (EC 2.1.-.-) > Methyltransferases (EC 2.1.1.-)
Reaction catalysed:
- cytidine(34) in tRNA precursor + S-adenosyl-L-methionine = 5-methylcytidine(34) in tRNA precursor + S-adenosyl-L-homocysteine + H(+)
Rhea reactions: cytidine(34) in tRNA precursor + S-adenosyl-L-methionine = 5-methylcytidine(34) in tRNA precursor + S-adenosyl-L-homocysteine + H(+) (RHEA:42940)
Comments:
- The human enzyme is specific for C(5)-methylation of cytosine(34) in tRNA precursors.
- The intron in the human pre-tRNA(Leu)(CAA) is indispensable for the C(5)-methylation of cytosine in the first position of the anticodon.
- It is not able to form 5-methylcytosine at positions 48 and 49 of human and yeast tRNA precursors.
- Formerly EC 2.1.1.29.

Swiss-Prot proteins (7 in 7 organisms):
- Drosophila melanogaster (Fruit fly): Nsun2 (Q9W4M9)
- Gallus gallus (Chicken): NSUN2 (Q5ZLV4)
- Homo sapiens (Human): NSUN2 (Q08J23)
- Mus musculus (Mouse): Nsun2 (Q1HFZ0)
- Schizosaccharomyces pombe (strain 972 / ATCC 24843) (Fission yeast): trm4a (Q9HGQ2)
- Xenopus laevis (African clawed frog): nsun2 (Q4V7N2)
- Xenopus tropicalis (Western clawed frog) (Silurana tropicalis): nsun2 (Q28E61)
